(L-Tryptophyl)adenylate
KEGG compound C22391

Properties
Formula: C21H24N7O8P
Exact mass: 533.1424
Mol weight: 533.4311

Reactions
ATP + L-Tryptophan <=> Diphosphate + (L-Tryptophyl)adenylate (R12782, EC 6.2.1.73)
(L-Tryptophyl)adenylate + Peptidyl-carrier protein <=> AMP + L-Tryptophyl-[peptidyl-carrier protein] (R12783, EC 6.2.1.73)

Cross-references
PDB-CCD: TYM[PDBj]
